BI605906
Homo sapiens, Comparative Toxicogenomics Database, MeSH C556457

Interactions in context:
- BI605906 inhibits the reaction [PAM2-CSK4 results in increased expression of CXCL8 mRNA] (PMID 32796029)
- BI605906 inhibits the reaction [PAM2-CSK4 results in increased expression of IFIT2 mRNA] (PMID 32796029)
- BI605906 inhibits the reaction [PAM2-CSK4 results in increased expression of IFIT2 protein] (PMID 32796029)
- BI605906 inhibits the reaction [PAM2-CSK4 results in increased expression of IFNB1 mRNA] (PMID 32796029)
